A pathway curated in 44 organisms.

Members:
- Alpha-ketoglutaric semialdehyde dehydrogenase 2 (EC 1.2.1.26), 1 protein: 2,5-dioxopentanoate + NADP(+) + H2O = 2-oxoglutarate + NADPH + 2 H(+); 2,5-dioxopentanoate + NAD(+) + H2O = 2-oxoglutarate + NADH + 2 H(+)

Sub-pathway: D-glycerate from galactarate
Step 1 of 3:
- Probable galactarate dehydratase (L-threo-forming) (EC 4.2.1.42), 1 protein: galactarate = 5-dehydro-4-deoxy-D-glucarate + H2O
- Galactarate dehydratase (L-threo-forming) (EC 4.2.1.42), 1 protein: galactarate = 5-dehydro-4-deoxy-D-glucarate + H2O
Step 2 of 3:
- 5-keto-4-deoxy-D-glucarate aldolase (EC 4.1.2.20), 42 proteins: 5-dehydro-4-deoxy-D-glucarate = 2-hydroxy-3-oxopropanoate + pyruvate; 2-dehydro-3-deoxy-D-glucarate = 2-hydroxy-3-oxopropanoate + pyruvate
Step 3 of 3:
- 2-hydroxy-3-oxopropionate reductase (EC 1.1.1.60), 2 proteins: (R)-glycerate + NADP(+) = 2-hydroxy-3-oxopropanoate + NADPH + H(+); (R)-glycerate + NAD(+) = 2-hydroxy-3-oxopropanoate + NADH + H(+)

Pathway: galactarate degradation (carbohydrate acid metabolism).
